A KEGG ortholog group

Reactions catalysed:
ATP + Biotin <=> Diphosphate + Biotinyl-5'-AMP (R01074)
Biotinyl-5'-AMP + Apo-[carboxylase] <=> AMP + Holo-[carboxylase] (R05145)

Pathways:
Biotin metabolism (map00780)
Metabolic pathways (map01100)

Diseases:
Holocarboxylase synthetase deficiency (H00180)

Functional classification:
Enzymes > 6. Ligases > 6.3  Forming carbon-nitrogen bonds > 6.3.4  Other carbon-nitrogen ligases > 6.3.4.9  biotin---[methylmalonyl-CoA-carboxytransferase] ligase
Enzymes > 6. Ligases > 6.3  Forming carbon-nitrogen bonds > 6.3.4  Other carbon-nitrogen ligases > 6.3.4.10  biotin---[propionyl-CoA-carboxylase (ATP-hydrolysing)] ligase
Enzymes > 6. Ligases > 6.3  Forming carbon-nitrogen bonds > 6.3.4  Other carbon-nitrogen ligases > 6.3.4.11  biotin---[methylcrotonoyl-CoA-carboxylase] ligase
Enzymes > 6. Ligases > 6.3  Forming carbon-nitrogen bonds > 6.3.4  Other carbon-nitrogen ligases > 6.3.4.15  biotin---[biotin carboxyl-carrier protein] ligase

The ortholog described above: biotin---protein ligase
KEGG ortholog K01942
Symbol: HLCS
EC: 6.3.4.9, 6.3.4.10, 6.3.4.11, 6.3.4.15

Genes in model organisms:
Homo sapiens (human): HLCS
Mus musculus (house mouse): Hlcs
Drosophila melanogaster (fruit fly): Hcs
Saccharomyces cerevisiae (budding yeast): BPL1
Arabidopsis thaliana (thale cress): HCS2, HCS1
Rattus norvegicus (rat): Hlcs
Schizosaccharomyces pombe (fission yeast): bpl1
Oryza sativa japonica (Japanese rice): 4328417

Cross-references:
GO: 0004079 0004080 0004078 0004077

References:
Suzuki Y et al. Isolation and characterization of mutations in the human holocarboxylase synthetase cDNA. Nat Genet 8:122-8 (1994) PMID:7842009
Leon-Del-Rio A et al. Isolation of a cDNA encoding human holocarboxylase synthetase by functional complementation of a biotin auxotroph of Escherichia coli. Proc Natl Acad Sci U S A 92:4626-30 (1995) PMID:7753853
